Organism: Rhizobium meliloti (strain 1021) (Ensifer meliloti) (Sinorhizobium meliloti)

Sub-pathway: dimethylallyl diphosphate from (2E)-4-hydroxy-3-methylbutenyl diphosphate
Step 1 of 1: 4-hydroxy-3-methylbut-2-enyl diphosphate reductase, gene ispH (R00912), UniProt Q92RG2, EC 1.17.7.4
  isopentenyl diphosphate + 2 oxidized [2Fe-2S]-[ferredoxin] + H2O = (2E)-4-hydroxy-3-methylbut-2-enyl diphosphate + 2 reduced [2Fe-2S]-[ferredoxin] + 2 H(+) [RHEA:24488]
  dimethylallyl diphosphate + 2 oxidized [2Fe-2S]-[ferredoxin] + H2O = (2E)-4-hydroxy-3-methylbut-2-enyl diphosphate + 2 reduced [2Fe-2S]-[ferredoxin] + 2 H(+) [RHEA:24825]
  Cofactors: [4Fe-4S] cluster
  Evidence for the pathway: by sequence model

Pathway: dimethylallyl diphosphate biosynthesis (isoprenoid biosynthesis) in Rhizobium meliloti (strain 1021) (Ensifer meliloti) (Sinorhizobium meliloti).
